Curated chemical-gene interactions, Comparative Toxicogenomics Database
Organism: Rattus norvegicus

The compound results in increased expression of mRNA:
- Fgf2, Nos2 (PMID 9400719)
- Fos, Jun (PMID 32755622)
- Gapdh, Sod2 (PMID 7677184)
- Pdgfa, Pdgfb (PMID 9271299)
- Ccl2 (PMID 10923243)
- Pcna (PMID 9115760)
- Pdgfra (PMID 8392089)
- Tgfa (PMID 8686744)
- Tnf (PMID 7849857)
- Vcam1 (PMID 10444523)

The compound results in increased expression of protein:
- Fn1, Tgfb1 (PMID 18569384)
- Fos, Jun (PMID 32755622)
- Pcna, Tgfa (PMID 8686744)
- Pdgfa, Pdgfb (PMID 9271299)
- Ccl2 (PMID 10923243)
- Msln (PMID 20933535)
- Pdgfra (PMID 9603151)
- Tp53 (PMID 9115760)

The compound results in increased cleavage of protein:
- Casp3, Casp9 (PMID 18300051)

The compound results in increased secretion of protein:
- Ccl2 (PMID 10923243)
- Tnf (PMID 7539275)

The compound results in decreased expression of mRNA:
- Cdkn2a, Tp53 (PMID 32755622)

The compound results in decreased expression of protein:
- Cdkn2a, Tp53 (PMID 32755622)

The compound results in increased phosphorylation of protein:
- Mapk1, Mapk3 (PMID 12495932)

Interactions in context:
- IL1B protein promotes the reaction [the compound results in increased expression of CCL2 mRNA] (PMID 10923243)
- IL1B protein promotes the reaction [the compound results in increased secretion of CCL2 protein] (PMID 10923243)
- TNF protein promotes the reaction [the compound results in increased expression of CCL2 mRNA] (PMID 10923243)
- TNF protein promotes the reaction [the compound results in increased secretion of CCL2 protein] (PMID 10923243)
- [the compound results in increased phosphorylation of MAPK1 protein] which results in increased phosphorylation of ELK1 protein (PMID 12495932)
- [the compound results in increased phosphorylation of MAPK3 protein] which results in increased phosphorylation of ELK1 protein (PMID 12495932)
- [Kerosene co-treated with the compound] results in increased activity of G6PD protein (PMID 9177657)
- [Soot co-treated with the compound] results in increased activity of G6PD protein (PMID 9177657)
- [the compound co-treated with Lipopolysaccharides] results in increased expression of IL1A mRNA (PMID 9400719)
- the compound promotes the reaction [IL1B protein results in increased expression of VCAM1 mRNA] (PMID 10444523)
- the compound promotes the reaction [IL1B protein results in increased expression of VCAM1 protein] (PMID 10444523)
- [the compound co-treated with Lipopolysaccharides] results in increased expression of IL6 mRNA (PMID 9400719)
- the compound affects the reaction [Lipopolysaccharides results in increased expression of TNF mRNA] (PMID 8454952)
- the compound affects the reaction [Lipopolysaccharides results in increased secretion of TNF protein] (PMID 8454952)
- [the compound co-treated with Lipopolysaccharides] results in increased expression of TNF mRNA (PMID 9400719)

Effects on cell and tissue processes:
- the compound results in increased apoptotic process, in Lung, Pulmonary Alveoli, Epithelial Cells (PMID 18300051)
- the compound results in increased cell death, in Peritoneum, Macrophages (PMID 11361008)
- [Rutin co-treated with Copper Sulfate] inhibits the reaction [the compound results in increased cell death], in Peritoneum, Macrophages (PMID 11361008)
- [Rutin co-treated with ferric sulfate] inhibits the reaction [the compound results in increased cell death], in Peritoneum, Macrophages (PMID 11361008)
- [Rutin co-treated with ferrous sulfate] inhibits the reaction [the compound results in increased cell death], in Peritoneum, Macrophages (PMID 11361008)
- [Rutin co-treated with zinc chloride] inhibits the reaction [the compound results in increased cell death], in Peritoneum, Macrophages (PMID 11361008)
- [taxifolin co-treated with Copper Sulfate] inhibits the reaction [the compound results in increased cell death], in Peritoneum, Macrophages (PMID 11361008)
- [taxifolin co-treated with ferrous sulfate] inhibits the reaction [the compound results in increased cell death], in Peritoneum, Macrophages (PMID 11361008)
- the compound affects cell population proliferation, in Lung, Fibroblasts, Cells, Cultured (PMID 8392089)
- the compound results in increased cell population proliferation, in Lung, Fibroblasts, Cells, Cultured (PMID 7865215)
- the compound affects chromosome organization, in Epithelial Cells, Cell Line, Tumor (PMID 3180061)
- the compound results in increased detection of oxidative stress, in Lung, Macrophages, Alveolar (PMID 12495932)
- the compound results in increased detection of oxidative stress, in Bronchi, Epithelium (PMID 12495932)
- the compound results in increased DNA biosynthetic process, in Lung, Epithelium (PMID 7677184)
- the compound results in increased heterotypic cell-cell adhesion, in Pleura, Cells (PMID 10444523)
- ICAM1 protein affects the reaction [IL1B protein promotes the reaction [the compound results in increased heterotypic cell-cell adhesion]], in Pleura, Cells (PMID 10444523)
- IL1B protein promotes the reaction [the compound results in increased heterotypic cell-cell adhesion], in Pleura, Cells (PMID 10444523)
- pimagedine promotes the reaction [the compound results in increased heterotypic cell-cell adhesion], in Pleura, Cells (PMID 10444523)
- [TNF protein co-treated with the compound] results in increased heterotypic cell-cell adhesion, in Pleura, Cells (PMID 10444523)
- VCAM1 protein affects the reaction [the compound results in increased heterotypic cell-cell adhesion], in Pleura, Cells (PMID 10444523)
- VCAM1 protein affects the reaction [IL1B protein promotes the reaction [the compound results in increased heterotypic cell-cell adhesion]], in Pleura, Cells (PMID 10444523)
- the compound results in increased inflammatory response, in Lung (PMID 7677184, 8454952, 9586808)
- the compound promotes the reaction [Lipopolysaccharides results in increased interleukin-1 production], in Lung, Cells (PMID 8454952)
- 1,10-phenanthroline inhibits the reaction [the compound results in increased membrane lipid catabolic process], in Lung, Pulmonary Alveoli, Macrophages (PMID 20702345)
- the compound results in increased membrane lipid catabolic process, in Lung, Pulmonary Alveoli, Macrophages (PMID 20702345)
- Deferoxamine inhibits the reaction [the compound results in increased membrane lipid catabolic process], in Lung, Pulmonary Alveoli, Macrophages (PMID 20702345)
- Edetic Acid inhibits the reaction [the compound results in increased membrane lipid catabolic process], in Lung, Pulmonary Alveoli, Macrophages (PMID 20702345)
- the compound affects nitric oxide metabolic process, in Pulmonary Alveoli, Macrophages, Cells, Cultured (PMID 9586808)
- [the compound affects nitric oxide metabolic process] which results in increased abundance of Nitrates, in Pulmonary Alveoli, Macrophages, Cells, Cultured (PMID 9586808)
- [the compound affects nitric oxide metabolic process] which results in increased abundance of Nitrites, in Pulmonary Alveoli, Macrophages, Cells, Cultured (PMID 9586808)
- the compound results in increased positive regulation of cell death, in Lung (PMID 26818398)
- the compound results in increased protein modification process, in Lung, Macrophages, Alveolar (PMID 12495932)
- the compound results in increased protein modification process, in Bronchi, Epithelium (PMID 12495932)
- the compound results in increased somatic cell DNA recombination, in Fibroblasts, Cell Line (PMID 8980696)

Compound: Asbestos, Serpentine (MeSH D017632)
